Relations of Homo sapiens TMPO-AS1 in Comparative Toxicogenomics Database, through Pathway Commons
This database curates links between chemicals and genes. Its gene-to-gene pairs are inferred by rule, often only because both genes are linked to the same chemical, so the cited papers may not show a direct effect.

TMPO-AS1 has its expression controlled by NOG [PMID 27188386].
TMPO-AS1 is affected by 17beta-estradiol [PMID 31614463]; N-Nitrosopyrrolidine [PMID 32234424]; aristolochic acid A [PMID 33212167]; butanal [PMID 26079696]; carbamazepine [PMID 25979313]; dorsomorphin [PMID 27188386]; methylmercury chloride [PMID 28001369]; perfluorononanoic acid [PMID 32588087]; phenylmercury acetate [PMID 26272509, 27188386]; propanal [PMID 26079696]; propofol [PMID 35238236]; sodium arsenite [PMID 29301061, 34032870]; trichostatin A [PMID 26272509, 27188386]; valproic acid [PMID 25979313, 26272509, 27188386, 28001369].